verruculide C epoxide (cpd39095) in ModelSEED biochemistry

formula C25H34O5, charge 0; SMILES C/C(=C\Cc1c(O)cc(O)c2c1C[C@@H](C)OC2=O)CC/C=C(\C)CC[C@@H]1OC1(C)C; InChIKey XTABYFFFAONWLS-YDIHSEQDSA-N

ChEBI 156410

Formed in:
- O2 + 2 H+ + Donor-H2 + verruculide C <=> H2O + Sulfur-Acceptors + verruculide C epoxide (rxn55822)
Consumed in:
- verruculide C epoxide => 3-hydroxypentacecilide A (rxn55823)